CD19-CD38 complex
Homo sapiens, CORUM

Results suggest that CD38 can deliver signals only when CD19 is present and functionally active. On the other hand, expression of CD19 proved to be irrelevant for CD38-mediated generation of the metabolite cADPR.

Functions: signal transduction; plasma membrane raft
Cell line: B cells
Purification: coimmunoprecipitation; fluorescence microscopy
Reference: PMID 17327405

Subunits (2):
- CD19 (CD19 molecule): B-lymphocyte antigen CD19
- CD38 (CD38 molecule): ADP-ribosyl cyclase/cyclic ADP-ribose hydrolase 1
